Reaction: 16alpha,17beta-estriol (MNXM2673) [side 1] = 16alpha,17beta-estriol (MNXM2673) [side 2]
Mass and charge balanced. Transport between compartments.

The same reaction in each source database:
- BiGG: Estriol c [cytosol] = Estriol c [endoplasmic reticulum]
- BiGG: Estriol c [model boundary] = Estriol c [extracellular]
- BiGG: Estriol c [extracellular] = Estriol c [cytosol]
- VMH: estriol [cytosol] => estriol [extracellular]
- VMH: estriol [cytosol] => estriol [periplasm]
- VMH: estriol [extracellular] => estriol [periplasm]
- VMH: estriol [endoplasmic reticulum] => estriol [cytosol]

Names: Estriol intracellular transport; Exchange of Estriol; HMR 9176

Source identifiers: BiGG ESTRIOLtr, BiGG EX_estriol_e, BiGG HMR_9176, VMH ESTRIOLte, VMH ESTRIOLtepp, VMH ESTRIOLtex, VMH ESTRIOLtr, VMH HMR_9176
MetaNetX MNXR97958
